Equation: indole-3-pyruvate + 2 oxidized [2Fe-2S]-[ferredoxin] + CoA = (indol-3-yl)acetyl-CoA + 2 reduced [2Fe-2S]-[ferredoxin] + CO2 + H(+)
Left side:
- indole-3-pyruvate [3-(indol-3-yl)pyruvate]: CHEBI:17640; formula C11H8NO3, charge -1; SMILES O=C([O-])C(=O)Cc1c[nH]c2ccccc12
- CoA [coenzyme A(4−)]: CHEBI:57287; formula C21H32N7O16P3S, charge -4; SMILES CC(C)(COP(=O)([O-])OP(=O)([O-])OC[C@H]1O[C@@H](n2cnc3c(N)ncnc32)[C@H](O)[C@@H]1OP(=O)([O-])[O-])[C@@H](O)C(=O)NCCC(=O)NCCS
- 2 x oxidized [2Fe-2S]-[ferredoxin]: GENERIC:10000; reactive part [2Fe-2S](2+) (CHEBI:33737)
Right side:
- (indol-3-yl)acetyl-CoA [indol-3-ylacetyl-CoA(4−)]: CHEBI:57271; formula C31H39N8O17P3S, charge -4; SMILES CC(C)(COP(=O)([O-])OP(=O)([O-])OC[C@H]1O[C@@H](n2cnc3c(N)ncnc32)[C@H](O)[C@@H]1OP(=O)([O-])[O-])[C@@H](O)C(=O)NCCC(=O)NCCSC(=O)Cc1c[nH]c2ccccc12
- CO2 [carbon dioxide]: CHEBI:16526; formula CO2, charge 0; SMILES O=C=O
- H(+) [hydron]: CHEBI:15378; formula H, charge 1; SMILES [H+]
- 2 x reduced [2Fe-2S]-[ferredoxin]: GENERIC:10001; reactive part [2Fe-2S](1+) (CHEBI:33738)
Reaction SMILES (left to right): O=C([O-])C(=O)CC1=CNC2=C1C=CC=C2.S1[Fe+]S[Fe+]1.S1[Fe+]S[Fe+]1.CC(C)(COP(=O)([O-])OP(=O)([O-])OC[C@H]1O[C@@H](N2C=NC3=C2N=CN=C3N)[C@H](O)[C@@H]1OP(=O)([O-])[O-])[C@@H](O)C(=O)NCCC(=O)NCCS>>CC(C)(COP(=O)([O-])OP(=O)([O-])OC[C@H]1O[C@@H](N2C=NC3=C2N=CN=C3N)[C@H](O)[C@@H]1OP(=O)([O-])[O-])[C@@H](O)C(=O)NCCC(=O)NCCSC(=O)C/C1=C/NC2=C1C=CC=C2.S1[Fe]S[Fe+]1.S1[Fe]S[Fe+]1.O=C=O.[H+]
Status: approved, chemically balanced.
Specific form of: a 2-oxocarboxylate + 2 oxidized [2Fe-2S]-[ferredoxin] + CoA = an acyl-CoA + 2 reduced [2Fe-2S]-[ferredoxin] + CO2 + H(+) (RHEA:42316)

Enzymes curated in Swiss-Prot (12 proteins, 6 organisms):
- Archaeoglobus fulgidus (strain ATCC 49558 / DSM 4304 / JCM 9628 / NBRC 100126 / VC-16): iorB (O28249); iorA (O28783)
- Methanothermobacter marburgensis (strain ATCC BAA-927 / DSM 2133 / JCM 14651 / NBRC 100331 / OCM 82 / Marburg) (Methanobacterium thermoautotrophicum): iorA (P80910); iorB (P80911)
- Methanothermobacter thermautotrophicus (strain ATCC 29096 / DSM 1053 / JCM 10044 / NBRC 100330 / Delta H) (Methanobacterium thermoautotrophicum): iorA (O27880); iorB (O27881)
- Pyrococcus abyssi (strain GE5 / Orsay): iorB (Q9UZ56); iorA (Q9UZ57)
- Pyrococcus horikoshii (strain ATCC 700860 / DSM 12428 / JCM 9974 / NBRC 100139 / OT-3): iorA (O58495); iorB (O58496)
- Thermococcus kodakarensis (strain ATCC BAA-918 / JCM 12380 / KOD1) (Pyrococcus kodakaraensis (strain KOD1)): iorA (O07835); iorB (O07836)

Literature: PMID:9180697, PMID:8206994, PMID:11265457, PMID:9108258

Enzyme classification: EC 1.2.7.8, indolepyruvate ferredoxin oxidoreductase
Gene Ontology function: GO:0043805 indolepyruvate ferredoxin oxidoreductase activity
Cross-references: MetaCyc 1.2.7.8-RXN; KEGG R07161
Rhea entry RHEA:12645.
